Organism: Bacillus subtilis 168
Source: SubtiWiki

Activated targets (1):
- ycdA (BSU_02780), lipoprotein

Regulon: swrAA/2 regulon
swarming motility protein
Function: essential for swarming differentiation on solid surfaces
Locus: BSU_35239
